2-amino-1-methyl-6-phenylimidazo(4,5-b)pyridine
Cricetulus griseus, Comparative Toxicogenomics Database, MeSH C049584

2-amino-1-methyl-6-phenylimidazo(4,5-b)pyridine results in increased mutagenesis of gene:
- APRT (PMID 10692228)

2-amino-1-methyl-6-phenylimidazo(4,5-b)pyridine results in increased mutagenesis of:
- HPRT1 (PMID 9202738)

Interactions in context:
- [2-amino-1-methyl-6-phenylimidazo(4,5-b)pyridine results in increased mutagenesis of APRT gene] which affects the susceptibility to 8-azaadenine (PMID 10692228)
- SULT1A1 protein promotes the reaction [[2-amino-1-methyl-6-phenylimidazo(4,5-b)pyridine results in increased mutagenesis of APRT gene] which affects the susceptibility to 8-azaadenine] (PMID 10692228)
- SULT1A3 protein promotes the reaction [[2-amino-1-methyl-6-phenylimidazo(4,5-b)pyridine results in increased mutagenesis of APRT gene] which affects the susceptibility to 8-azaadenine] (PMID 10692228)

Effects on cell and tissue processes:
- [[Phenobarbital co-treated with beta-Naphthoflavone] results in increased metabolism of 2-amino-1-methyl-6-phenylimidazo(4,5-b)pyridine] which results in increased cellular response to DNA damage stimulus, in Lung, Fibroblasts, Cell Line (PMID 30842367)
- [[Phenobarbital co-treated with beta-Naphthoflavone] results in increased metabolism of 2-amino-1-methyl-6-phenylimidazo(4,5-b)pyridine] which results in increased micronucleus organization, in Lung, Fibroblasts, Cell Line (PMID 30842367)
